Text mining of the figure suggests these Homo sapiens genes: HUS1, MRE11, RAD17, RAD50, ATRIP, ATR, ATM, MDC1, TOPBP1, BRCA1, CDC45, RAD1

Caption: DNA damage checkpoint pathways. The pathways encompass damage sensors, mediators, signal transducers, and effectors. DNA damage in the form of double-strand breaks induced by ionizing radiation or radiomimetic agents activates the ATM→Chk2 pathway. DNA damage by UV and UV-mimetic agents activates the ATR→Chk1 pathway. Modified from [].
Paper: Circadian Clock Control of the Cellular Response to DNA Damage. Aziz Sancar, et al. FEBS Lett. ;584(12):2618-2625. PMC2878924, Figure 5
Pathway figure: DNA damage checkpoint pathways
